Data on one enzyme class from the literature (BRENDA) (part 1 of 14)
Reaction: 2 H2O2

Enzyme: EC 1.11.1.6: catalase.
Synonyms: Ab-catalase, BNC, caperase, CAT, CAT-1, CAT-A, CAT-P, Cat1.4, CatA, catalase, catalase A, catalase C, catalase form III, catalase P, catalase-1, catalase-A, catalase-peroxidase, catalase-phenol oxidase, CatB, CATC, CatF, CatG, CatP, CATPO, CcmC, CP, equilase, H2O2:H2O2 oxidoreductase, haem catalase, HPI-A, HPI-B, HPII, HTHP, hydrogen peroxide oxidoreductase, KAT, Kat E catalase, KatA, KatB, KatC, KatP, KpA, manganese catalase, More, optidase, PktA, polyethylene glycol-catalase, tyrosine-coordinated heme protein, VktA
BRENDA pathways: methane metabolism; non-pathway related
KEGG pathways: Biosynthesis of secondary metabolites; Glyoxylate and dicarboxylate metabolism; Tryptophan metabolism
MetaCyc pathways: ethanol degradation IV; methanol oxidation to formaldehyde IV; reactive oxygen species degradation; superoxide radicals degradation
Protein:
- Komagataella pastoris, Beta vulgaris var. cicla, Vibrio rumoiensis, Pseudomonas aeruginosa, Pisum sativum, Cereibacter sphaeroides, Penicillium simplicissimum, Halobacterium salinarum, Cytobacillus firmus, Cytobacillus firmus OF4, Rhodobacter capsulatus, Kloeckera sp., Kloeckera sp. 2201, Escherichia coli, Micrococcus luteus, Rhodospirillum rubrum, Bos taurus, Homo sapiens, Zea mays, Aspergillus niger, Candida tropicalis, Zavarzinia compransoris, Neurospora crassa, Lens culinaris, Equus caballus, Bacteroides fragilis, Bordetella pertussis, Brucella abortus, Helicobacter pylori, Listeria seeligeri, Proteus mirabilis, Saccharomyces cerevisiae, Serratia marcescens, Xanthomonas campestris, Talaromyces piceae, Talaromyces piceae F-648, Bacillus sp. (in: Bacteria), Bacillus sp. (in: Bacteria) 13, Thermus brockianus, Mycobacterium sp., Mycobacterium sp. DSM 3803 / JC1, Mus musculus, Klebsiella pneumoniae, Klebsiella pneumoniae IFO 14940, Oncorhynchus mykiss, Squalius cephalus, Rattus norvegicus, Malus domestica, Rhodospirillum rubrum S1, Ginkgo biloba, Pinus strobus, Pseudomonas putida, Gallus gallus, Ovis aries, Medicago sativa, Phaseolus vulgaris, Petroselinum crispum, Anopheles gambiae, Helianthus annuus, Margaritifera margaritifera, Bacillus sp. (in: Bacteria) N2a, Stenotrophomonas maltophilia, Stenotrophomonas maltophilia WZ2, Cyprinus carpio, Colwellia sp., Colwellia sp. MH2, no activity in Amphiprora kufferathii, Pibocella sp., Pibocella sp. MH3, Sulfitobacter sp., Sulfitobacter sp. MH1, Pteris ensiformis, Pteris vittata, Chlamydomonas reinhardtii, Azotobacter chroococcum, Listeria monocytogenes, Listeria monocytogenes F2365, Solanum tuberosum, Gluconobacter oxydans, Bacillus mycoides, Bacillus mycoides KBAB4, Eriocheir sinensis, Vigna mungo, Bombyx mori, Vibrio vulnificus, Vibrio vulnificus ATCC 43382, Geobacillus sp. MTCC 5873, Ureibacillus thermosphaericus, Ureibacillus thermosphaericus FZSF03, Thermoascus aurantiacus, Thermoascus aurantiacus IF0 9862, Ranunculus glacialis [Potapovich 2001, Dincer 2001, Yumoto 2000, Elkins 1999, Corpas 1999, Terzenbach 1998, Fraaije 1996, Brown-Peterson 1995, Hicks 1995, Brown-Petersen 1993, Hochman 1987, Mozaffar 1986, Nadler 1986, Sichak 1986, Meir 1985, Aebi 1984, Aebi 1983, Chandlee 1983, Kikuchi-Torii 1982, Yamada 1982, Nies 1982, Claiborne 1979, Jacob 1979a, Jacob 1979b, Schiefer 1976]
- further papers [Schonbaum 1976, Switala 2002, Eremin 2004, Ogawa 2004, Thompson 2003, Ro 2003, Hoeflich 2003, Mizobuchi 2003, Gebicka 2004, O'Malley 2003, Brown 1995, Howell 2000, Agardh 2005, Aarab 2004, Akturk 2006, Akbas 2005, Ahmad 2005a, Ahamed 2006, Abraham 2005, Lata.B.; Przeradzka 2005, Abdalla 2005, Kang 2006, Ahmad 2005b, Amin 2005, Arul 2007]
- further papers [Al-Omar 2006, Tang 2005, Antunes-Neto 2006, Arima 2006, Mossialos 2006, Anderson 2001, Coban 2007, Gelain 2008, Herve-Grepinet 2008, Thomasz 2007, Ozyilmaz 2007, Tejera Garcia 2007, Oztuerk 2007, DeJong 2007, Azpilicueta 2008, Fernandez 2009, Wang 2008, Azevedo-Martins 2008, Lue 2009, Altinordulu 2009, Perez-Rivero 2008, Luepertz 2008, Alptekin 2009, Petit 2009, Coe 2008]
- further papers [David 2008, Hünken 2008, Kertulis-Tartar 2009, Shao 2008, Krallish 2009, Pasquali 2008, Boehmer 2011, Azizoglu 2010, Bhate 2010, Cordeiro 2011, Yamaguchi 2011, Alptekin 2010, Foroughi 2011, Preety 2014, den Besten 2013, Krych 2013, Wang 2013, Kandukuri 2012, Tuekel 2013, Nabizadeh 2011, Cantemir 2013, Kamat 2011, Pei 2017, Xu 2015, Sooch 2016]
- further papers [Jia 2017, Wang 1998, Buchner 2015]
- 2 enzymes TvC-I and TvC-II; Trigonopsis variabilis [Monti 2003]
- Balb/c mice; Mus musculus, Mus musculus BALB/c [Avti 2005]
- Brassica oleracea gongylodes, kohlrabi; Brassica oleracea [Tayefi-Nasrabadi 2008b]
- CatA; Streptomyces coelicolor [Shin 2008]
- KatA; Bacillus subtilis, Bacillus subtilis KatA, Pseudomonas aeruginosa PA14, Pseudomonas aeruginosa PA14 KatA [Shin 2008]
- LLR02022, contains a catalase and a bifunctional catalase-peroxidase; Frankia sp. R43 [Tavares 2003]
- Pacific oyster; Crassostrea gigas [Liu 2008]
- Wistar; Rattus norvegicus, Rattus norvegicus Wistar [Robertson 2006]
- bifunctional catalase-peroxidase KatG; Haloarcula marismortui, Mycobacterium tuberculosis, Escherichia coli [Ten-I 2007, Zhao 2007, Moore 2008a, Moore 2008b]
- bifunctional catalase-phenol oxidase; Mycothermus thermophilus [Sutay Kocabas 2008]
- catalase activity in an msr strain is one-half that of the parent strain. This difference is only observed under oxidative stress conditions, and the activity is restored to nearly wild-type levels by adding methionine sulfoxide reductase plus dithiothreitol to msr strain extracts; Helicobacter pylori [Alamuri 2006]
- clinical isolates from Malatya, Turkey; Mycobacterium tuberculosis [Aktas 2005]
- commercial preparation; Bos taurus [Titov 2008]
- cv. Fructidor; Helianthus annuus [Bailly 2004]
- dog; Canis lupus familiaris [Nakamura 2000]
- enzyme does not show peroxidase activity; Rhodospirillum rubrum [Lee 2007]
- enzyme expression is induced under phosphate-limiting growth conditions; Agrobacterium tumefaciens, Pseudomonas aeruginosa [Yuan 2005]
- gene catpo; Mycothermus thermophilus, Mycothermus thermophilus ATCC 16454 [Yuzugullu 2013]
- gene katA; Enterococcus faecalis, Pseudomonas aeruginosa [Frankenberg 2002, Driffield 2008]
- gene katA, enzyme KatA; Helicobacter pylori, Helicobacter pylori Taiwanese TW-34 [Wu 2004, Harris 2003]
- gene katE; Escherichia coli [Andre 2013]
- gene katP; Escherichia coli [Varnado 2004]
- goat; Capra capra [Chatterjee 1993, Miyahara 1978]
- isoform CatA; Aspergillus nidulans [Peraza 2002]
- isoform CatB; Aspergillus nidulans [Calera 2000]
- isoform KatA, enzyme expression is induced under phosphate-limiting growth conditions resulting in dramatic increase in H2O2 resistance of wild-type cells, but not of promoter phoB mutant cells; Sinorhizobium meliloti [Yuan 2005]
- isolated from soil collected in arctic tundra; Sclerotiniaceae sp. [Fiedurek 2003]
- isozyme Cat1.4; Bacillus anthracis [Rahi 2011]
- male C57BL/6 mice and type II diabetic mice; Mus musculus [Ellis 2003]

References:
[Peraza 2002] Peraza, L.; Hansberg, W. Neurospora crassa catalases, singlet oxygen and cell differentiation (2002), Biol. Chem., 383, 569-575.
[Potapovich 2001] Potapovich, M.V.; Eryomin, A.N.; Artzukevich, I.M.; Chernikevich, I.P.; Metelitza, D.I. Isolation, purification, and characterization of catalase from the methylotrophic yeast Pichia pastoris (2001), Biochemistry (Moscow), 66, 646-657.
[Dincer 2001] Dincer, A.; Aydemir, T. Purification and characterization of catalase from chard (Beta vulgaris var. cicla) (2001), J. Enzyme Inhib., 16, 165-175.
[Nakamura 2000] Nakamura, K.; Watanabe, M.; Sasaki, Y.; Ikeda, T. Purification and characterization of liver catalase in acatalasemic beagle dog: comparison with normal dog liver catalase (2000), Int. J. Biochem. Cell Biol., 32, 89-98.
[Calera 2000] Calera, J.A.; Sanchez-Weatherby, J.; Lopez-Medrano, R.; Leal, F. Distinctive properties of the catalase B of Aspergillus nidulans (2000), FEBS Lett., 475, 117-120.
[Yumoto 2000] Yumoto, I.; Ichihashi, D.; Iwata, H.; Istokovics, A.; Ichise, N.; Matsuyama, H.; Okuyama, H.; Kawasaki, K. Purification and characterization of a catalase from the facultatively psychrophilic bacterium Vibrio rumoiensis S-1T exhibiting high catalyse activity (2000), J. Bacteriol., 182, 1903-1909.
[Elkins 1999] Elkins, J.G.; Hassett, D.J.; Steward, P.S.; Schweizer, H.P.; McDermott, T.R. Protective role of catalyse in Pseudomonas aeruginosa biofilm resistance to hydrogen peroxide (1999), Appl. Environ. Microbiol., 65, 4594-4600.
[Corpas 1999] Corpas, F.J.; Palma, J.M.; Sandalio, L.M.; Lopez-Huertas, E.; Romero-Puertas, M.C.; Barroso, J.B.; Del Rio, L.A. Purification of catalase from pea leaf peroxisomes: identification of five different isoforms (1999), Free Radic. Res., 31, S235-241.
[Terzenbach 1998] Terzenbach, D.P.; Blaut, M. Purification and characterization of a catalase from the nonsulfur phototrophic bacterium Rhodobacter sphaeroides ATH 2.4.1 and its role in the oxidative stress response (1998), Arch. Microbiol., 169, 503-508.
[Fraaije 1996] Fraaije, M.W.; Roubroeks, H.P.; Hagen, W.R.; Van Berkel, W.J. Purification and characterization of an intracellular catalase-peroxidase from Penicillium simplicissimum (1996), Eur. J. Biochem., 235, 192-198.
[Brown-Peterson 1995] Brown-Peterson, N.J.; Salin, M.L. Purification and characterization of a mesohalic catalase from the halophilic bacterium Halobacterium halobium (1995), J. Bacteriol., 177, 378-384.
[Hicks 1995] Hicks, D.B. Purification of three catalase isoenzymes from facultatively alkaliphilic Bacillus firmus OF4 (1995), Biochim. Biophys. Acta, 1229, 347-355.
[Chatterjee 1993] Chatterjee, U.; Sanwal, G.G. Purification and characterization of catalase from goat (Capra capra) lung (1993), Mol. Cell. Biochem., 126, 125-133.
[Brown-Petersen 1993] Brown-Petersen, N.J.; Salin, M.L. Purification of a catalase-peroxidase from Halobacterium halobium: Characterization of some unique properties of the halophilic enzyme (1993), J. Bacteriol., 175, 4197-4202.
[Hochman 1987] Hochman, A.; Shemesh, A. Purification and characterization of a catalase-peroxidase from the photosynthetic bacterium Rhodopseudomonas capsulata (1987), J. Biol. Chem., 262, 6871-6876.
[Mozaffar 1986] Mozaffar, S.; Ueda, M.; Kitatsuji, K.; Shimizu, S.; Osumi, M.; Tanaka, A. Properties of catalase purified from a methanol-grown yeast, Kloeckera sp. 2201 (1986), Eur. J. Biochem., 155, 527-531.
[Nadler 1986] Nadler, V.; Goldberg, I.; Hochman, A. Comparative study of bacterial catalases (1986), Biochim. Biophys. Acta, 882, 234-241.
[Sichak 1986] Sichak, S.P.; Dounce, A.L. Analysis of the peroxidatic mode of action of catalase (1986), Arch. Biochem. Biophys., 249, 286-295.
[Meir 1985] Meir, E.; Yagil, E. Further characterization of the two catalses Escherichia coli (1985), Curr. Microbiol., 12, 315-320.
[Aebi 1984] Aebi, H.E. Catalase in vitro (1984), Methods Enzymol., 105, 121-126.
[Aebi 1983] Aebi, H.E. Catalase. Hydrogen-peroxide:hydrogen-peroxide oxidoreductase E.C. 1.11.1.6 (1983), Methods Enzym. Anal. , 3rd Ed. (Bergmeyer, H. U. , ed. ), 3, 373-386.
[Chandlee 1983] Chandlee, J.M.; Tsaftaris, A.S.; Scandalios, J.G. Purification and partial characterization of three genetically defined catalases of maize (1983), Plant Sci. Lett., 29, 117-131.
[Kikuchi-Torii 1982] Kikuchi-Torii, K.; Hayashi, S.; Nakamoto, H. Properties of Aspergillus niger catalase (1982), J. Biochem., 92, 1449-1456.
[Yamada 1982] Yamada, T.; Tanaka, A.; Fukui, S. Properties of catalase purified from whole cells and peroxisomes of n-alkane-grown Candida tropicalis (1982), Eur. J. Biochem., 125, 517-521.
[Nies 1982] Nies, D.; Schlegel, H.G. Catalase form Comamonas compransoris (1982), J. Gen. Appl. Microbiol., 28, 311-319.
[Claiborne 1979] Claiborne, A.; Fridovich, I. Purification of the o-dianisidine peroxidase from Escherichia coli B: Physicochemical characterization and analysis of its dual catalatic and peroxidatic activities (1979), J. Biol. Chem., 254, 4245-4252.
[Jacob 1979a] Jacob, G.S.; Orme-Johnson, W.H. Catalase of Neurospora crassa. 1. Induction, purification, and physical properties (1979), Biochemistry, 18, 2967-2974.
[Jacob 1979b] Jacob, G.S.; Orme-Johnson, W.H. Catalase of Neurospora crassa. 2. Electron paramagnetic resonance and chemical properties of the prosthetic group (1979), Biochemistry, 18, 2975-2980.
[Miyahara 1978] Miyahara, T.; Takeda, A.; Hachimori, A.; Samejima, T. On the heterogeneity of catalase from goat liver. Purification and characterization (1978), J. Biochem., 84, 1267-1276.
[Schiefer 1976] Schiefer, S.; Teifel, W.; Kindl, H. Plant microbody proteins, I. Purification and characterization of catalase from leaves of Lens culinaris (1976), Hoppe-Seyler's Z. Physiol. Chem., 357, 163-175.
[Schonbaum 1976] Schonbaum, G.R.; Chance, B. Catalase (1976), The Enzymes, 3rd Ed. (Boyer, P. D. , ed. ), 13, 363-408.
[Switala 2002] Switala, J.; Loewen, P.C. Diversity of properties among catalases (2002), Arch. Biochem. Biophys., 401, 145-154.
[Fiedurek 2003] Fiedurek, J.; Gromada, A.; Slomka, A.; Kornilowicz-Kowalska, T.; Kurek, E.; Melke, J. Catalase activity in arctic microfungi grown at different temperatures (2003), Acta Biol. Hung., 54, 105-112.
[Eremin 2004] Eremin, A.N.; Makarenko, M.V.; Drozhdenyuk, A.P.; Moroz, I.V.; Mikhailova, R.V. Precipitated, coprecipitated, and carbon-mineral sorbents for isolation of extracellular catalase from Penicillium piceum F-648 (2004), Appl. Biochem. Microbiol., 40, 433-440.
[Varnado 2004] Varnado, C.L.; Hertwig, K.M.; Thomas, R.; Roberts, J.K.; Goodwin, D.C. Properties of a novel periplasmic catalase-peroxidase from Escherichia coli O157:H7 (2004), Arch. Biochem. Biophys., 421, 166-174.
[Ogawa 2004] Ogawa, J.; Sulistyaningdyah, W.T.; Li, Q.S.; Tanaka, H.; Xie, S.X.; Kano, K.; Ikeda, T.; Shimizu, S. Two extracellular proteins with alkaline peroxidase activity, a novel cytochrome c and a catalase-peroxidase, from Bacillus sp. No.13 (2004), Biochim. Biophys. Acta, 1699, 65-75.
[Thompson 2003] Thompson, V.S.; Schaller, K.D.; Apel, W.A. Purification and characterization of a novel thermo-alkali-stable catalase from Thermus brockianus (2003), Biotechnol. Prog., 19, 1292-1299.
[Ellis 2003] Ellis, A.; Pannirselvam, M.; Anderson, T.J.; Triggle, C.R. Catalase has negligible inhibitory effects on endothelium-dependent relaxations in mouse isolated aorta and small mesenteric artery (2003), Br. J. Pharmacol., 140, 1193-1200.
[Monti 2003] Monti, D.; Baldaro, E.; Riva, S. Separation and characterization of two catalase activities isolated from the yeast Trigonopsis variabilis (2003), Enzyme Microb. Technol., 32, 596-605.
[Wu 2004] Wu, S.C.; Huang, H.; Lin, C.C. Expression and functional characterization of Helicobacter pylori catalase from baculovirus-infected insect cells (2004), Enzyme Microb. Technol., 35, 482-487.
[Ro 2003] Ro, Y.T.; Lee, H.I.; Kim, E.J.; Koo, J.H.; Kim, E.; Kim, Y.M. Purification, characterization, and physiological response of a catalase-peroxidase in Mycobacterium sp. strain JC1 DSM 3803 grown on methanol (2003), FEMS Microbiol. Lett., 226, 397-403.
[Harris 2003] Harris, A.G.; Hazell, S.L. Localisation of Helicobacter pylori catalase in both the periplasm and cytoplasm, and its dependence on the twin-arginine target protein, KapA, for activity (2003), FEMS Microbiol. Lett., 229, 283-289.
[Hoeflich 2003] Hoeflich, A.; Fettscher, O.; Preta, G.; Lahm, H.; Kolb, H.J.; Wolf, E.; Weber, M.M. Increased activity of catalase in tumor cells overexpressing IGFBP-2 (2003), Horm. Metab. Res., 35, 816-821.
[Frankenberg 2002] Frankenberg, L.; Brugna, M.; Hederstedt, L. Enterococcus faecalis heme-dependent catalase (2002), J. Bacteriol., 184, 6351-6356.
[Mizobuchi 2003] Mizobuchi, N.; Yokoigawa, K.; Harumoto, T.; Fujisawa, H.; Takagi, Y. Catalase is the bacteria-derived detoxifying substance against Paramecia-killing toxin in wheat grass powder infusion (2003), J. Eukaryot. Microbiol., 50, 299-303.
[Bailly 2004] Bailly, C.; Leymarie, J.; Lehner, A.; Rousseau, S.; Come, D.; Corbineau, F. Catalase activity and expression in developing sunflower seeds as related to drying (2004), J. Exp. Bot., 55, 475-483.
[Tavares 2003] Tavares, F.; Bernardo, L.; Sellstedt, A. Identification and expression studies of a catalase and a bifunctional catalase-peroxidase in Frankia strain R43 (2003), Plant Soil, 254, 75-81.
[Gebicka 2004] Gebicka, L.; Jurgas-Grudzinska, M. Activity and stability of catalase in nonionic micellar and reverse micellar systems (2004), Z. Naturforsch. C, 59, 887-891.
[O'Malley 2003] O'Malley, Y.Q.; Reszka, K.J.; Rasmussen, G.T.; Abdalla, M.Y.; Denning, G.M.; Britigan, B.E. The Pseudomonas secretory product pyocyanin inhibits catalase activity in human lung epithelial cells (2003), Am. J. Physiol., 285, L1077-1086.
[Brown 1995] Brown, S.M.; Howell, M.L.; Vasil, M.L.; et al. Cloning and characterization of the katB gene of Pseudomonas aeruginosa encoding a hydrogen peroxide-inducible catalase: purification of KatB, cellular localization, and demonstration that it is essential for optimal resistance to hydrogen peroxide (1995), J. Bacteriol., 177, 6536-6544.
[Howell 2000] Howell, M.L.; Alsabbagh, E.; Ma, J.F.; et al. AnkB, a periplasmic ankyrin-like protein in Pseudomonas aeruginosa, is required for optimal catalase B (KatB) activity and resistance to hydrogen peroxide (2000), J. Bacteriol., 182, 4545-4556.
[Agardh 2005] Agardh, C.D.; Hultberg, B.; Nayak, R.C.; Farthing-Nayak, P.; Agardh, E. Bovine retinal pericytes are resistant to glucose-induced oxidative stress in vitro (2005), Antioxid. Redox Signal., 7, 1486-1493.
[Aarab 2004] Aarab, N.; Champeau, O.; Mora, P.; Daubeze, M.; Garrigues, P.; Narbonne, J.F. Scoring approach based on fish biomarkers applied to French river monitoring (2004), Biomarkers, 9, 258-270.
[Akturk 2006] Akturk, O.; Demirin, H.; Sutcu, R.; Yilmaz, N.; Koylu, H.; Altuntas, I. The effects of diazinon on lipid peroxidation and antioxidant enzymes in rat heart and ameliorating role of vitamin E and vitamin C (2006), Cell Biol. Toxicol., 22, 455-461.
[Akbas 2005] Akbas, S.H.; Yegin, A.; Ozben, T. Effect of pentylenetetrazol-induced epileptic seizure on the antioxidant enzyme activities, glutathione and lipid peroxidation levels in rat erythrocytes and liver tissue (2005), Clin. Biochem., 38, 1009-1014.
[Robertson 2006] Robertson, M.A.; Finochietto, P.; Gamba, C.A.; Dagrosa, M.A.; Viaggi, M.E.; Franco, M.C.; Poderoso, J.J.; Juvenal, G.J.; Pisarev, M.A. Nicotinamide increases thyroid radiosensitivity by stimulating nitric oxide synthase expression and the generation of organic peroxides (2006), Horm. Metab. Res., 38, 12-15.
[Ahmad 2005a] Ahmad, M.; Saleem, S.; Abdullah, S.; Ahmad, S.; Ansari, M.A.; Yousef, S.; Hoda, M.N.; Islam, F. Neuroprotective effects of Withania somnifera on 6-hydroxydopamine induced Parkinsonism in rats (2005), Hum. Exp. Toxicol., 24, 137-147.
[Ahamed 2006] Ahamed, M.; Verma, S.; Kumar, A.; Siddiqui, M.K.J. Delta-aminolevulinic acid dehydratase inhibition and oxidative stress in relation to blood lead among urban adolescents (2006), Hum. Exp. Toxicol., 25, 547-553.
[Abraham 2005] Abraham, S.; Soundararajan, C.C.; Vivekanandhan, S.; Behari, M. Erythrocyte antioxidant enzymes in Parkinsons disease (2005), Indian J. Med. Res., 121, 111-115.
[Avti 2005] Avti, P.K.; Pathak, C.M.; Kumar, S.; Kaushik, G.; Kaushik, T.; Farooque, A.; Khanduja, K.L.; Sharma, S.C. Low dose gamma-irradiation differentially modulates antioxidant defense in liver and lungs of Balb/c mice (2005), Int. J. Radiat. Biol., 81, 901 - 910.
[Lata.B.; Przeradzka 2005] Lata.B.; Przeradzka, M.; Binkowska, M. Great differences in antioxidant properties exist between 56 apple cultivars and vegetation seasons (2005), J. Agric. Food Chem., 53, 8970-8978.
[Alamuri 2006] Alamuri, P.; Maier, R.J. Methionine sulfoxide reductase in Helicobacter pylori: interaction with methionine-rich proteins and stress-induced expression (2006), J. Bacteriol., 188, 5839-5850.
[Abdalla 2005] Abdalla, M.Y.; Ahmad, I.M.; Spitz, D.R.; Schmidt, W.N.; Britigan, R.E. Hepatitis C virus-core and non structural proteins lead to different effects on cellular antioxidant defenses (2005), J. Med. Virol., 76, 489-497.
[Kang 2006] Kang, Y.S.; Lee, D.H.; Yoon, B.J.; Oh, D.C. Purification and characterization of a catalase from photosynthetic bacterium Rhodospirillum rubrum S1 grown under anaerobic conditions (2006), J. Microbiol., 44, 185-191.
[Ahmad 2005b] Ahmad, M.; Saleem, S.; Ahmad, S.; Yousuf, S.; Ansari, M.A.; Khan, M.B.; Ishrat, T.; Chaturvedi, R.K.; Agrawal, A.K.; Islam, F. Ginkgo biloba affords dose-dependent protection against 6-hydroxydopamine-induced parkinsonism in rats: neurobehavioural, neurochemical and immunohistochemical evidences (2005), J. Neurochem., 93, 94-104.
[Amin 2005] Amin, A.; Hamza, A.A. Hepatoprotective effects of Hibiscus, Rosmarinus and Salvia on azathioprine-induced toxicity in rats (2005), Life Sci., 77, 266-278.
[Arul 2007] Arul, V.; Kartha, R.; Jayakumar, R. A therapeutic approach for diabetic wound healing using biotinylated GHK incorporated collagen matrices (2007), Life Sci., 80, 275-284.
[Aktas 2005] Aktas, E.; Durmaz, R.; Yang, D.; Yang, Z. Molecular characterization of isoniazid and rifampin resistance of Mycobacterium tuberculosis clinical isolates from Malatya, Turkey (2005), Microb. Drug Resist., 11, 94-99.
[Al-Omar 2006] Al-Omar, F.A.; Nagi, M.N.; Abdulgadir, M.M.; Al Joni, K.S.; Al-Majed, A.A. Immediate and delayed treatments with curcumin prevents forebrain ischemia-induced neuronal damage and oxidative insult in the rat hippocampus (2006), Neurochem. Res., 31, 611-618.
[Tang 2005] Tang, W.; Newton, R.J. Peroxidase and catalase activities are involved in direct adventitious shoot formation induced by thidiazuron in eastern white pine (Pinus strobus L.) zygotic embryos (2005), Plant Physiol. Biochem., 43, 760-769.
[Antunes-Neto 2006] Antunes-Neto, J.M.F.; Toyama, M.H.; Carneiro, E.M.; Boschero, A.C.; Pereira-da-Silva, L.; Macedo, D.V. Circulating leukocyte heat shock protein 70 (HSP70) and oxidative stress markers in rats after a bout of exhaustive exercise (2006), Stress, 9, 107-115.
[Arima 2006] Arima, Y.; Nishigori, C.; Takeuchi, T.; Oka, S.; Morimoto, K.; Utani, A.; Miyachi, Y. 4-Nitroquinoline 1-oxide forms 8-hydroxydeoxyguanosine in human fibroblasts through reactive oxygen species (2006), Toxicol. SCi., 91, 382-392.
[Mossialos 2006] Mossialos, D.; Tavankar, G.R.; Zlosnik, J.E.; Williams, H.D. Defects in a quinol oxidase lead to loss of KatC catalase activity in Pseudomonas aeruginosa: KatC activity is temperature dependent and it requires an intact disulphide bond formation system (2006), Biochem. Biophys. Res. Commun., 341, 697-702.
[Anderson 2001] Anderson, A.J.; Miller, C.D. Catalase activity and the survival of Pseudomonas putida, a root colonizer, upon treatment with peracetic acid. (2001), Can. J. Microbiol., 47, 222-228.
[Yuan 2005] Yuan, Z.C.; Zaheer, R.; Finan, T.M. Phosphate limitation induces catalase expression in Sinorhizobium meliloti, Pseudomonas aeruginosa and Agrobacterium tumefaciens (2005), Mol. Microbiol., 58, 877-894.
[Ten-I 2007] Ten-I, T.; Kumasaka, T.; Higuchi, W.; Tanaka, S.; Yoshimatsu, K.; Fujiwara, T.; Sato, T. Expression, purification, crystallization and preliminary X-ray analysis of the Met244Ala variant of catalase-peroxidase (KatG) from the haloarchaeon Haloarcula marismortui (2007), Acta Crystallogr. Sect. F, 63, 940-943.
[Sutay Kocabas 2008] Sutay Kocabas, D.; Bakir, U.; Phillips, S.E.; McPherson, M.J.; Ogel, Z.B. Purification, characterization, and identification of a novel bifunctional catalase-phenol oxidase from Scytalidium thermophilum (2008), Appl. Microbiol. Biotechnol., 79, 407-415.
[Coban 2007] Coban, A.; Ciftci, M.; Ozdemir, H.; Altikat, S. Purification and characterization of catalase enzymes from chicken liver and sheep erythrocytes (2007), Asian J. Chem., 19, 3941-3953.
[Zhao 2007] Zhao, X.; Yu, S.; Magliozzo, R.S. Characterization of the binding of isoniazid and analogues to Mycobacterium tuberculosis catalase-peroxidase (2007), Biochemistry, 46, 3161-3170.
[Titov 2008] Titov, V.Y.; Petrenko, Y.M.; Vanin, A.F. Mechanism of inhibition of catalase by nitro and nitroso compounds (2008), Biochemistry, 73, 92-96.
[Moore 2008a] Moore, R.L.; Powell, L.J.; Goodwin, D.C. The kinetic properties producing the perfunctory pH profiles of catalase-peroxidases (2008), Biochim. Biophys. Acta, 1784, 900-907.
[Gelain 2008] Gelain, D.P.; de Bittencourt Pasquali, M.A.; Zanotto-Filho, A.; de Souza, L.F.; de Oliveira, R.B.; Klamt, F.; Moreira, J.C. Retinol increases catalase activity and protein content by a reactive species-dependent mechanism in Sertoli cells (2008), Chem. Biol. Interact., 174, 38-43.
[Herve-Grepinet 2008] Herve-Grepinet, V.; Veillard, F.; Godat, E.; Heuze-Vourch, N.; Lecaille, F.; Lalmanach, G. Extracellular catalase activity protects cysteine cathepsins from inactivation by hydrogen peroxide (2008), FEBS Lett., 582, 1307-1312.
[Thomasz 2007] Thomasz, L.; Aran, M.; Pizarro, R.A.; Ibanez, J.; Pisarev, M.A.; Converso, D.; Juvenal, G.J.; Krawiec, L. Inhibition of peroxidase and catalase activities and modulation of hydrogen peroxide level by inositol phosphoglycan-like compounds (2007), Horm. Metab. Res., 39, 14-19.
[Ozyilmaz 2007] Ozyilmaz, G.; Tukel, S.S.; Alptekin, O. Kinetic properties and storage stability of catalase immobilized on to florisil (2007), Indian J. Biochem. Biophys., 44, 38-43.
[Shin 2008] Shin, D.H.; Choi, Y.S.; Cho, Y.H. Unusual properties of catalase A (KatA) of Pseudomonas aeruginosa PA14 are associated with its biofilm peroxide resistance (2008), J. Bacteriol., 190, 2663-2670.
[Moore 2008b] Moore, R.L.; Cook, C.O.; Williams, R.; Goodwin, D.C. Substitution of strictly conserved Y111 in catalase-peroxidases: Impact of remote interdomain contacts on active site structure and catalytic performance (2008), J. Inorg. Biochem., 102, 1819-1824.
[Lee 2007] Lee, D.H.; Oh, D.C.; Oh, Y.S.; Malinverni, J.C.; Kukor, J.J.; Kahng, H.Y. Cloning and characterization of monofunctional catalase from photosynthetic bacterium Rhodospirillum rubrum S1 (2007), J. Microbiol. Biotechnol., 17, 1460-1468.
[Tejera Garcia 2007] Tejera Garcia, N.A.; Iribarne, C.; Palma, F.; Lluch, C. Inhibition of the catalase activity from Phaseolus vulgaris and Medicago sativa by sodium chloride (2007), Plant Physiol. Biochem., 45, 535-541.
[Oztuerk 2007] Oztuerk, L.; Buelbuel, M.; Elmastas, M.; Ciftci, M. Purification and some kinetic properties of catalase from parsley (Petroselinum hortense Hoffm., Apiaceae) leaves (2007), Prep. Biochem. Biotechnol., 37, 229-238.
[DeJong 2007] DeJong, R.J.; Miller, L.M.; Molina-Cruz, A.; Gupta, L.; Kumar, S.; Barillas-Mury, C. Reactive oxygen species detoxification by catalase is a major determinant of fecundity in the mosquito Anopheles gambiae (2007), Proc. Natl. Acad. Sci. USA, 104, 2121-2126.
[Azpilicueta 2008] Azpilicueta, C.E.; Pena, L.B.; Tomaro, M.L.; Gallego, S.M. Modifications in catalase activity and expression in developing sunflower seedlings under cadmium stress (2008), Redox Rep., 13, 40-46.
[Driffield 2008] Driffield, K.; Miller, K.; Bostock, J.M.; O'Neill, A.J.; Chopra, I. Increased mutability of Pseudomonas aeruginosa in biofilms (2008), J. Antimicrob. Chemother., 61, 1053-1056.
[Fernandez 2009] Fernandez, C.; San Miguel, E.; Fernandez-Briera, A. Superoxide dismutase and catalase: tissue activities and relation with age in the long-lived species Margaritifera margaritifera (2009), Biol. Res., 42, 57-68.
[Wang 2008] Wang, W.; Sun, M.; Liu, W.; Zhang, B. Purification and characterization of a psychrophilic catalase from Antarctic Bacillus (2008), Can. J. Microbiol., 54, 823-828.
[Azevedo-Martins 2008] Azevedo-Martins, A.; Curi, R. Fatty acids decrease catalase activity in human leukaemia cell lines (2008), Cell Biochem. Funct., 26, 87-94.
[Lue 2009] Lue, Z.; Sang, L.; Li, Z.; Min, H. Catalase and superoxide dismutase activities in a Stenotrophomonas maltophilia WZ2 resistant to herbicide pollution (2009), Ecotoxicol. Environ. Saf., 72, 136-143.
[Altinordulu 2009] Altinordulu, S.; Eraslan, G. Effects of some quinolone antibiotics on malondialdehyde levels and catalase activity in chicks (2009), Food Chem. Toxicol., 47, 2821-2823.
[Perez-Rivero 2008] Perez-Rivero, G.; Ruiz-Torres, M.P.; Diez-Marques, M.L.; Canela, A.; Lopez-Novoa, J.M.; Rodriguez-Puyol, M.; Blasco, M.A.; Rodriguez-Puyol, D. Telomerase deficiency promotes oxidative stress by reducing catalase activity (2008), Free Radic. Biol. Med., 45, 1243-1251.
[Tayefi-Nasrabadi 2008b] Tayefi-Nasrabadi, H. Some biochemical properties of catalase from kohlrabi (Brassica oleracea gongylodes) (2008), J. Biol. Sci., 8, 649-653.
[Luepertz 2008] Luepertz, R.; Chovolou, Y.; Kampoetter, A.; Waetjen, W.; Kahl, R. Catalase overexpression impairs TNF-alpha induced NF-kappaB activation and sensitizes MCF-7 cells against TNF-alpha (2008), J. Cell. Biochem., 103, 1497-1511.
[Alptekin 2009] Alptekin, O.; Tuekel, S.; Yildirim, D.; Alagoez, D. Characterization and properties of catalase immobilized onto controlled pore glass and its application in batch and plug-flow type reactors (2009), J. Mol. Catal. B, 58, 124-131.
[Petit 2009] Petit, E.; Courtin, A.; Kloosterboer, H.J.; Rostene, W.; Forgez, P.; Gompel, A. Progestins induce catalase activities in breast cancer cells through PRB isoform: correlation with cell growth inhibition (2009), J. Steroid Biochem. Mol. Biol., 115, 153-160.
[Coe 2008] Coe, E.; Schimmer, A.D. Catalase activity and arsenic sensitivity in acute leukemia (2008), Leuk. Lymphoma, 49, 1976-1981.
[Liu 2008] Liu, D.W.; Chen, Z.W.; Xu, H.Z. Effects of leucine-enkephalin on catalase activity and hydrogen peroxide levels in the haemolymph of the Pacific Oyster (Crassostrea gigas) (2008), Molecules, 13, 864-870.
[David 2008] David, M.; Munaswamy, V.; Halappa, R.; Marigoudar, S. Impact of sodium cyanide on catalase activity in the freshwater exotic carp, Cyprinus carpio (Linnaeus) (2008), Pestic. Biochem. Physiol., 92, 15-18.
[Hünken 2008] Hünken, M.; Harder, J.; Kirst, G.O. Epiphytic bacteria on the Antarctic ice diatom Amphiprora kufferathii Manguin cleave hydrogen peroxide produced during algal photosynthesis (2008), Plant Biol., 10, 519-526.
[Kertulis-Tartar 2009] Kertulis-Tartar, G.M.; Rathinasabapathi, B.; Ma, L.Q. Characterization of glutathione reductase and catalase in the fronds of two Pteris ferns upon arsenic exposure (2009), Plant Physiol. Biochem., 47, 960-965.
[Shao 2008] Shao, N.; Beck, C.F.; Lemaire, S.D.; Krieger-Liszkay, A. Photosynthetic electron flow affects H2O2 signaling by inactivation of catalase in Chlamydomonas reinhardtii (2008), Planta, 228, 1055-1066.
[Krallish 2009] Krallish, I.; Gonta, S.; Savenkova, L. Effect of iron and aeration on superoxide dismutase and catalase activity of PHB-producing Azotobacter chroococcum (2009), Process Biochem., 44, 369-372.
[Pasquali 2008] Pasquali, M.A.; Gelain, D.P.; Zanotto-Filho, A.; de Souza, L.F.; de Oliveira, R.B.; Klamt, F.; Moreira, J.C. Retinol and retinoic acid modulate catalase activity in Sertoli cells by distinct and gene expression-independent mechanisms (2008), Toxicol. In Vitro, 22, 1177-1183.
[Boehmer 2011] Boehmer, A.; Jordan, J.; Tsikas, D. High-performance liquid chromatography ultraviolet assay for human erythrocytic catalase activity by measuring glutathione as o-phthalaldehyde derivative (2011), Anal. Biochem., 410, 296-303.
[Azizoglu 2010] Azizoglu, R.O.; Kathariou, S. Temperature-dependent requirement for catalase in aerobic growth of Listeria monocytogenes F2365 (2010), Appl. Environ. Microbiol., 76, 6998-7003.
[Bhate 2010] Bhate, R.; Ramasarma, T. Catalase-dependent release of half of the consumed oxygen during the activity of potato mitochondrial alternative oxidase confirms H2O2 as the product of oxygen reduction (2010), Arch. Biochem. Biophys., 495, 95-96.
[Cordeiro 2011] Cordeiro, F.C.; Santa-Catarina, C.; Silveira, V.; de Souza, S.R. Humic acid effect on catalase activity and the generation of reactive oxygen species in corn (Zea mays) (2011), Biosci. Biotechnol. Biochem., 75, 70-74.
[Yamaguchi 2011] Yamaguchi, H.; Sugiyama, K.; Hosoya, M.; Takahashi, S.; Nakayama, T. Gene cloning and biochemical characterization of a catalase from Gluconobacter oxydans (2011), J. Biosci. Bioeng., 111, 522-527.
[Alptekin 2010] Alptekin, O.; Tuekel, S.; Yildirim, D.; Alagoez, D. Immobilization of catalase onto Eupergit C and its characterization (2010), J. Mol. Catal. B, 64, 177-183.
[Foroughi 2011] Foroughi, L.M.; Kang, Y.N.; Matzger, A.J. Sixty years from discovery to solution: crystal structure of bovine liver catalase form III (2011), Acta Crystallogr. Sect. D, 67, 756-762.
[Yuzugullu 2013] Yuzugullu, Y.; Trinh, C.H.; Fairhurst, L.; Ogel, Z.B.; McPherson, M.J.; Pearson, A.R. Investigating the active centre of the Scytalidium thermophilum catalase (2013), Acta Crystallogr. Sect. D, 69, 369-375.
[Preety 2014] Preety, S.C.; Hooda, V. Immobilization and kinetics of catalase on calcium carbonate nanoparticles attached epoxy support (2014), Appl. Biochem. Biotechnol., 172, 115-130.
[den Besten 2013] den Besten, H.M.; Effraimidou, S.; Abee, T. Catalase activity as a biomarker for mild-stress-induced robustness in Bacillus weihenstephanensis (2013), Appl. Environ. Microbiol., 79, 57-62.
[Rahi 2011] Rahi, A.; Rehan, M.; Garg, R.; Tripathi, D.; Lynn, A.M.; Bhatnagar, R. Enzymatic characterization of catalase from Bacillus anthracis and prediction of critical residues using information theoretic measure of relative entropy (2011), Biochem. Biophys. Res. Commun., 411, 88-95.
[Krych 2013] Krych, J.; Gebicka, L. Catalase is inhibited by flavonoids (2013), Int. J. Biol. Macromol., 58, 148-153.
[Wang 2013] Wang, M.; Wang, L.; Zhou, Z.; Gao, Y.; Wang, L.; Shi, X.; Gai, Y.; Mu, C.; Song, L. The molecular characterization of a catalase from Chinese mitten crab Eriocheir sinensis (2013), Int. J. Immunogenet., 40, 230-240.
[Kandukuri 2012] Kandukuri, S.S.; Noor, A.; Ranjini, S.S.; Vijayalakshmi, M.A. Purification and characterization of catalase from sprouted black gram (Vigna mungo) seeds (2012), J. Chromatogr. B, 889-890, 50-54.
[Tuekel 2013] Tuekel, S.; Huerrem, F.; Yildirim, D.; Alptekin, A. Preparation of crosslinked enzyme aggregates (CLEA) of catalase and its characterization (2013), J. Mol. Catal. B, 97, 252-257.
[Nabizadeh 2011] Nabizadeh, P.; Jagadeesh Kumar, T. Fat body catalase activity as a biochemical index for the recognition of thermotolerant breeds of mulberry silkworm, Bombyx mori L. (2011), J. Therm. Biol., 36, 1-6.
[Andre 2013] Andre, C.; Kim, S.W.; Yu, X.H.; Shanklin, J. Fusing catalase to an alkane-producing enzyme maintains enzymatic activity by converting the inhibitory byproduct H2O2 to the cosubstrate O2 (2013), Proc. Natl. Acad. Sci. USA, 110, 3191-3196.
[Cantemir 2013] Cantemir, A.; Raducan, A.; Puiu, M.; Oancea, D. Kinetics of thermal inactivation of catalase in the presence of additives (2013), Process Biochem., 48, 471-477.
[Kamat 2011] Kamat, S.S.; Holmes-Hampton, G.P.; Bagaria, A.; Kumaran, D.; Tichy, S.E.; Gheyi, T.; Zheng, X.; Bain, K.; Groshong, C.; Emtage, S.; Sauder, J.M.; Burley, S.K.; Swaminathan, S.; Lindahl, P.A.; Raushel, F.M. The catalase activity of diiron adenine deaminase (2011), Protein Sci., 20, 2080-2094.
[Pei 2017] Pei, J.; Wang, H.; Wu, L.; Xia, S.; Xu, C.; Zheng, B.; Li, T.; Jiang, Y. Biochemical characterization of a catalase from Vibrio vulnificus, a pathogen that causes gastroenteritis (2017), Acta Biochim. Pol., 64, 543-549 .
[Xu 2015] Xu, J.; Luo, H.; Lopez, C.; Xiao, J.; Chang, Y. Novel immobilization process of a thermophilic catalase efficient purification by heat treatment and subsequent immobilization at high temperature (2015), Bioprocess Biosyst. Eng., 38, 1983-1991 .
[Sooch 2016] Sooch, B.S.; Kauldhar, B.S.; Puri, M. Isolation and polyphasic characterization of a novel hyper catalase producing thermophilic bacterium for the degradation of hydrogen peroxide (2016), Bioprocess Biosyst. Eng., 39, 1759-1773 .
[Jia 2017] Jia, X.; Lin, X.; Tian, Y.; Chen, J.; You, M. High production, purification, biochemical characterization and gene analysis of a novel catalase from the thermophilic bacterium Ureibacillus thermosphaericus FZSF03 (2017), Int. J. Biol. Macromol., 103, 89-98 .
[Wang 1998] Wang, H.; Tokusige, Y.; Shinoyama, H.; Fujii, T.; Urakami, T. Purification and characterization of a thermostable catalase from culture broth of Thermoascus aurantiacus (1998), J. Ferment. Bioeng., 85, 169-173 .
[Buchner 2015] Buchner, O.; Moser, T.; Karadar, M.; Roach, T.; Kranner, I.; Holzinger, A. Formation of chloroplast protrusions and catalase activity in alpine Ranunculus glacialis under elevated temperature and different CO2/O2 ratios (2015), Protoplasma, 252, 1613-1619 .